Candidate Homo sapiens genes, from OCR of the figure and alias matching: IL4, GRIN3A, TSTD1, IDO1, GRIN2A, GRIN2B, GRIN2C, GRIN3B, GRIN2D, GRIN1

Caption: Neuroimmune interactions of kynurenine intermediates. Metabolism of tryptophan via the kynurenine pathway leads to several neuroactive intermediates; kynurenic acid (synthesised by kynurenine aminotransferase, KAT) has neuroprotective properties through antagonism at the N-methyl-Daspartate (NMDA) receptor. Quinolinic acid (QUIN), in contrast, is an NMDA receptor agonist. Both 3-hydroxykynurenine (3OH-kynurenine)and QUIN can induce neurodegeneration and apoptosis through induction of excitotoxicity and generation of neurotoxic radicals, respectively. Activity of the key enzyme of the kynurenine pathway, indoleamine 2,3-dioxygenase (IDO), and of the 3-OH-kynurenine forming enzyme kynurenine monoxygenase (KMO) is induced by proinflammatory cytokines like interferon-γ (IFN-γ) and inhibited by anti-inflammatory cytokines like interleukin-4 (IL-4). Serotonin is normally degraded to 5-hydroxyindoleacetic acid (5-HIAA), but the indole ring of serotonin can also be cleaved by IDO. (blue arrows = activation; red arrows = inhibition).
Paper: The impact of neuroimmune dysregulation on neuroprotection and neurotoxicity in psychiatric disorders - relation to drug treatment. Norbert Müller, et al. Dialogues Clin Neurosci. 2009 Sep;11(3):319-332. PMC3181925, F1
Pathway figure: Neuroimmune interactions of kynurenine intermediates
